Reaction: D-Glucose 1-phosphate + Nucleoside triphosphate + Amino group donor + Activated methyl group <=> NDP-N-methyl-L-glucosamine + Orthophosphate
KEGG reaction R05512

[Equation]
D-Glucose 1-phosphate + Nucleoside triphosphate + Amino group donor + Activated methyl group <=> NDP-N-methyl-L-glucosamine + Orthophosphate

[Compounds]
  Orthophosphate (C00009, H3PO4)
  D-Glucose 1-phosphate (C00103, C6H13O9P)
  Nucleoside triphosphate (C00201, C5H12O13P3R)
  NDP-N-methyl-L-glucosamine (C06592, C12H24NO14P2R)
  Activated methyl group (C10905)
  Amino group donor (C11349)

[Substrate-product pairs]
  D-Glucose 1-phosphate / NDP-N-methyl-L-glucosamine (RC02897)

[Pathways]
  Streptomycin biosynthesis (map00521)

[Comment]
  unclear reaction, multi-step reaction
  The products of the strF and/or strG genes may be involved in the formation of N-methyl-L-glucosamine moiety of Streptomycin.

[References]
  Mansouri K and Piepersberg W. Genetics of streptomycin production in Streptomyces griseus: nucleotide sequence of five genes, strFGHIK, including a phosphatase gene. Mol Gen Genet 228:459-69 (1991) PMID:1654502
